Chlorpyrifos
Bombyx mori, Comparative Toxicogenomics Database, MeSH D004390

Chlorpyrifos results in decreased activity of protein:
- ACHE (PMID 20797321)
- APEH (PMID 26778207)
